iECOK1_1307: Glyoxylate Metabolism
Organism: Escherichia coli IHE3034
4 reactions and 4 genes.

- 2 Glyoxylate + H+ → 2-Hydroxy-3-oxopropanoate + CO2 in the cytosol. Glyoxalate carboligase (EC 4.1.1.47), encoded by gcl [ECOK1_0490].
- ATP + (R)-Glycerate → 3-Phospho-D-glycerate + ADP + H+ in the cytosol. Glycerate kinase (EC 2.7.1.31), encoded by ECOK1_0496.
- Glyoxylate + H+ + Nicotinamide adenine dinucleotide - reduced → Glycolate + Nicotinamide adenine dinucleotide in the cytosol. Glycolate dehydrogenase (NAD) (EC 1.1.1.79, 1.1.1.26, 1.1.1.29), encoded by tkrA [ECOK1_3999] or ECOK1_1138.
- Glyoxylate + H+ + Nicotinamide adenine dinucleotide phosphate - reduced → Glycolate + Nicotinamide adenine dinucleotide phosphate in the cytosol. Glycolate dehydrogenase (NADP) (EC 1.1.1.79), encoded by ECOK1_1138 or tkrA [ECOK1_3999].